MNXR151380: 3-keto-steroid reductase

Reaction: NADP(+) (MNXM5) + zymosterol (MNXM738369) = zymosterol intermediate 2 (MNXM733492) + NADPH (MNXM738702)
Not balanced or not checked.

The same reaction in each source database:
- ModelSEED rxn09623 (3-keto-steroid reductase; C-3 sterol keto reductase (zymosterol); ERG27_2): NADPH + H+ + zymosterol intermediate 2 = NADP + Zymosterol
